MNXR164804: reaction in the MetaNetX namespace

Reaction: H(+) + CoA + thiazinotrienomycin E = cyclohexane-1-carbonyl-CoA + de(cyclohexane-1-carbonyl)-thiazinotrienomycin E
Mass and charge balanced.
Compounds:
- H(+) (MNXM1; mnx:PROTON), H, charge 1, SMILES [H+]
- CoA (MNXM727276; chebi:57287), C21H32N7O16P3S, charge -4, SMILES CC(C)(COP(=O)([O-])OP(=O)([O-])OC[C@H]1O[C@@H](N2C=NC3=C2N=CN=C3N)[C@H](O)[C@@H]1OP(=O)([O-])[O-])[C@@H](O)C(=O)NCCC(=O)NCCS
- thiazinotrienomycin E (MNXM819326; metacycM:CPD-21975), C38H51N3O7S, charge 0, SMILES CO[C@H]1/C=C/C=C/C=C/C[C@H](OC(=O)[C@@H](C)NC(=O)C2CCCCC2)[C@H](C)[C@@H](O)/C(C)=C\CCC2=C3SCC(=O)NC3=CC(=C2)NC(=O)C1
- cyclohexane-1-carbonyl-CoA (MNXM5111; chebi:76271), C28H42N7O17P3S, charge -4, SMILES CC(C)(COP(=O)([O-])OP(=O)([O-])OC[C@H]1O[C@@H](N2C=NC3=C2N=CN=C3N)[C@H](O)[C@@H]1OP(=O)([O-])[O-])[C@@H](O)C(=O)NCCC(=O)NCCSC(=O)C1CCCCC1
- de(cyclohexane-1-carbonyl)-thiazinotrienomycin E (MNXM819365; metacycM:CPD-22115), C31H42N3O6S, charge 1, SMILES CO[C@H]1/C=C/C=C/C=C/C[C@H](OC(=O)[C@@H](C)[NH3+])[C@H](C)[C@@H](O)/C(C)=C\CCC2=C3SCC(=O)NC3=CC(=C2)NC(=O)C1
EC numbers: 2.3.1.dp

The same reaction in each source database:
- MetaCyc RXN-20427: cyclohexane-1-carbonyl-CoA + de(cyclohexane-1-carbonyl)-thiazinotrienomycin E => thiazinotrienomycin E + coenzyme A + H+
